# (R)-mandelonitrile:oxygen oxidoreductase
KEGG reaction R11380

## Equation
Mandelonitrile + Oxygen <=> Benzoyl cyanide + Hydrogen peroxide

## Compounds
  Oxygen (C00007, O2)
  Hydrogen peroxide (C00027, H2O2)
  Mandelonitrile (C00561, C8H7NO)
  Benzoyl cyanide (C21329, C8H5NO)

## Substrate-product pairs
  Mandelonitrile / Benzoyl cyanide (RC03421)

## Enzymes
  (R)-mandelonitrile oxidase (EC 1.1.3.49)

## Cross-references
  RHEA: 50363
